Defa3 (MGI:MGI:94883)
Organism: Mus musculus
Type: Gene Ontology causal activity model

Annotated activities:
- Defa3 acts causally upstream of or within defense response to bacterium [PMID 7927786]
- Defa3 acts causally upstream of or within defense response to Gram-positive bacterium [PMID 11248802]
- Defa3 acts causally upstream of or within response to xenobiotic stimulus [PMID 11248802]
- Defa3 acts causally upstream of or within cellular response to lipopolysaccharide [PMID 11248802]
- Defa3 acts causally upstream of or within defense response to Gram-negative bacterium [PMID 11248802]
Other statements:
- Defa3 (located in extracellular region) [PMID 11248802]